BPs in the macrophage polarization
The Role of the Immune Response in the Development of Medication-Related Osteonecrosis of the Jaw. Weidong Zhang, et al. Front Immunol. 2021;12:606043. PMC7947359, F2

The role of BPs in the macrophage polarization. BPs increase M1 macrophages polarization by activating the TLR-4 signaling pathway and its downstream NF-κB signaling pathway. The polarization of M2 macrophages was suppressed due to the activation of the TLR-4 signaling pathway. BPs enhance LPS-induced M1 macrophages through NLRP3 inflammasome activation but have no effect on the differentiation of M2 macrophages in IL-4-treated human macrophages. The enhanced IL-17 can promote the polarization of M1 macrophages by activation of the STAT-1 signal pathway but inhibit M2 macrophages polarization by affecting IL-4-mediated activation of the STAT-6 signal pathway.

Candidate Homo sapiens genes, from OCR of the figure and alias matching: STAT1, STAT6, NLRP3
